SCNN1G
Type: protein
Organism: Homo sapiens
Identifier: P51170
Protein name: Epithelial sodium channel subunit gamma

Targets:
1. SCNN1G up-regulates the activity of CACNA1H by binding. PMID 30736831
2. SCNN1G up-regulates the quantity of sodium(1+) (chemical) by relocalization. PMID 26772908